N-((5-(3-(1-benzylpiperidin-4-yl)propoxy)-1-methyl-1H-indol-2-yl)methyl)-N-methylprop-2-yn-1-amine
Rattus norvegicus, Comparative Toxicogenomics Database, MeSH C570530

N-((5-(3-(1-benzylpiperidin-4-yl)propoxy)-1-methyl-1H-indol-2-yl)methyl)-N-methylprop-2-yn-1-amine results in decreased activity of protein:
- Maoa, Maob (PMID 22023459)
